# SHU9119
Type: peptide

Targets:
- MC1 receptor [MC1R] (agonist, partial agonist; pKd 9.2; human; PMID 10657491, 7658432)
- MC3 receptor [Mc3r] (antagonist; pKi 9.1; rat; PMID 10493100)
- MC3 receptor [MC3R] (antagonist; pKi 8.9-9.1; human; PMID 12007532, 10657491, 7658432)
- MC4 receptor [MC4R] (antagonist; pKi 9.4-9.6; human; PMID 10657491, 10493100)
- MC5 receptor [MC5R] (agonist, partial agonist; pKd 9.0; human; PMID 10657491)